iCstr1054FB23 (BioModels MODEL2304270001): Carbon metabolism
Organism: Corynebacterium striatum
59 reactions and 80 genes.

1. Aldehyde dehydrogenase  formaldehyde  NAD (ALDD1), EC 1.2.1.46
   Formaldehyde + H2O + Nicotinamide adenine dinucleotide -> Formate + 2 H+ + Nicotinamide adenine dinucleotide - reduced  (default)
   Genes: I6I11_10510 or I6I11_01660

2. Formate dehydrogenase (FDH), EC 1.2.1.2
   Formate + Nicotinamide adenine dinucleotide -> CO2 + Nicotinamide adenine dinucleotide - reduced  (default)
   Genes: I6I11_11595 or (I6I11_00880 and I6I11_00875)

3. Formate-tetrahydrofolate ligase (FTHFLi), EC 6.3.4.3
   ATP + Formate + 5,6,7,8-Tetrahydrofolate -> 10-Formyltetrahydrofolate + ADP + Phosphate  (default)
   Genes: I6I11_02460

4. Methenyltetrahydrofolate cyclohydrolase (MTHFC), EC 1.5.1.15, 3.5.4.9
   H2O + 5,10-Methenyltetrahydrofolate <-> 10-Formyltetrahydrofolate + H+  (default)
   Genes: I6I11_12050 or I6I11_02460

5. Catalase (CAT), EC 1.11.1.21, 1.11.1.6
   2 Hydrogen peroxide -> 2 H2O + O2  (default)
   Genes: I6I11_10200

6. Dihydroxyacetone kinase (DHAK), EC 2.7.1.29
   ATP + Dihydroxyacetone -> ADP + Dihydroxyacetone phosphate + H+  (default)
   Genes: I6I11_05180

7. Fructose-bisphosphate aldolase (FBA), EC 4.1.2.13
   D-Fructose 1,6-bisphosphate <-> Dihydroxyacetone phosphate + Glyceraldehyde 3-phosphate  (default)
   Genes: I6I11_07270

8. Triose-phosphate isomerase (TPI), EC 5.3.1.1
   Dihydroxyacetone phosphate <-> Glyceraldehyde 3-phosphate  (default)
   Genes: I6I11_02200

9. Glyceraldehyde-3-phosphate dehydrogenase (GAPD), EC 1.2.1.12, 1.2.1.59
   Glyceraldehyde 3-phosphate + Nicotinamide adenine dinucleotide + Phosphate <-> 3-Phospho-D-glyceroyl phosphate + H+ + Nicotinamide adenine dinucleotide - reduced  (default)
   Genes: I6I11_00435 or I6I11_02190

10. Phosphoglycerate kinase (PGK), EC 2.7.2.3
   3-Phospho-D-glycerate + ATP <-> 3-Phospho-D-glyceroyl phosphate + ADP  (default)
   Genes: I6I11_02195

11. Transaldolase (TALA), EC 2.2.1.2
   Glyceraldehyde 3-phosphate + Sedoheptulose 7-phosphate <-> D-Erythrose 4-phosphate + D-Fructose 6-phosphate  (default)
   Genes: I6I11_02225

12. Transketolase (TKT2), EC 2.2.1.1
   D-Erythrose 4-phosphate + D-Xylulose 5-phosphate <-> D-Fructose 6-phosphate + Glyceraldehyde 3-phosphate  (default)
   Genes: I6I11_02230

13. FORAMD, EC 3.5.1.49
   Formamide + H2O -> Formate + Ammonium  (default)

14. Fumarase (FUM), EC 4.2.1.2
   Fumarate + H2O <-> L-Malate  (default)
   Genes: I6I11_00735

15. Malate dehydrogenase (MDH), EC 1.1.1.299, 1.1.1.37
   L-Malate + Nicotinamide adenine dinucleotide <-> H+ + Nicotinamide adenine dinucleotide - reduced + Oxaloacetate  (default)
   Genes: I6I11_05540 or I6I11_05865

16. Aspartate transaminase (ASPTA), EC 2.6.1.1
   2-Oxoglutarate + L-Aspartate <-> L-Glutamate + Oxaloacetate  (default)
   Genes: I6I11_07460 or I6I11_12780

17. L-alanine transaminase (ALATA_L), EC 2.6.1.2
   2-Oxoglutarate + L-Alanine <-> L-Glutamate + Pyruvate  (default)
   Genes: I6I11_07460 or I6I11_00975

18. Glutamate dehydrogenase (NADP) (GLUDy), EC 1.4.1.13, 1.4.1.3, 1.4.1.4
   L-Glutamate + H2O + Nicotinamide adenine dinucleotide phosphate <-> 2-Oxoglutarate + H+ + Nicotinamide adenine dinucleotide phosphate - reduced + Ammonium  (default)
   Genes: I6I11_04385

19. Isocitrate dehydrogenase (NADP) (ICDHyr), EC 1.1.1.42
   Isocitrate + Nicotinamide adenine dinucleotide phosphate <-> 2-Oxoglutarate + CO2 + Nicotinamide adenine dinucleotide phosphate - reduced  (default)
   Genes: I6I11_12135 or I6I11_12160

20. Phosphoserine transaminase (PSERT), EC 2.6.1.52
   3-Phosphohydroxypyruvate + L-Glutamate -> 2-Oxoglutarate + O-Phospho-L-serine  (default)
   Genes: I6I11_13410

21. Phosphoserine phosphatase (L-serine) (PSP_L), EC 3.1.3.3
   H2O + O-Phospho-L-serine -> Phosphate + L-Serine  (default)
   Genes: I6I11_02330 or (I6I11_09370 and I6I11_10915 and I6I11_06370)

22. Glycine hydroxymethyltransferase, reversible (GHMT2r), EC 2.1.2.1
   L-Serine + 5,6,7,8-Tetrahydrofolate <-> Glycine + H2O + 5,10-Methylenetetrahydrofolate  (default)
   Genes: I6I11_00665

23. Glycine Cleavage System (GLYCL), EC 1.4.4.2, 1.8.1.4, 2.1.2.10
   Glycine + Nicotinamide adenine dinucleotide + 5,6,7,8-Tetrahydrofolate -> CO2 + 5,10-Methylenetetrahydrofolate + Nicotinamide adenine dinucleotide - reduced + Ammonium  (default)
   Genes: I6I11_04880 or I6I11_04885 or I6I11_04890 or (I6I11_04880 and I6I11_04890)

24. Glycine cleavage system, cytosol (GLYCL_2), EC 1.4.4.2, 1.8.1.4, 2.1.2.10
   CO2 + 5,10-Methylenetetrahydrofolate + Nicotinamide adenine dinucleotide - reduced + Ammonium -> Glycine + Nicotinamide adenine dinucleotide + 5,6,7,8-Tetrahydrofolate  (default)
   Genes: I6I11_04885

25. Methylenetetrahydrofolate dehydrogenase (NADP) (MTHFD), EC 1.5.1.5
   5,10-Methylenetetrahydrofolate + Nicotinamide adenine dinucleotide phosphate <-> 5,10-Methenyltetrahydrofolate + Nicotinamide adenine dinucleotide phosphate - reduced  (default)
   Genes: I6I11_12050

26. 5,10-methylenetetrahydrofolate reductase (NADH) (MTHFR2), EC 1.5.1.20
   H+ + 5,10-Methylenetetrahydrofolate + Nicotinamide adenine dinucleotide - reduced -> 5-Methyltetrahydrofolate + Nicotinamide adenine dinucleotide  (default)
   Genes: I6I11_09290

27. Serine O-acetyltransferase (SERAT), EC 2.3.1.30
   Acetyl-CoA + L-Serine <-> O-Acetyl-L-serine + Coenzyme A  (default)
   Genes: I6I11_06540

28. Cysteine synthase (CYSS), EC 2.5.1.47, 2.5.1.65
   O-Acetyl-L-serine + Hydrogen sulfide -> Acetate + L-Cysteine  (default)
   Genes: I6I11_06535

29. Acetate kinase (ACKr), EC 2.7.2.1, 2.7.2.15
   Acetate + ATP <-> Acetyl phosphate + ADP  (default)
   Genes: I6I11_07215 or I6I11_07240

30. Phosphotransacetylase (PTAr), EC 2.3.1.8
   Acetyl-CoA + Phosphate <-> Acetyl phosphate + Coenzyme A  (default)
   Genes: I6I11_07220

31. Succinyl-CoA:acetate CoA transferase (SUCOAACTr), EC 2.8.3.18
   Acetate + Succinyl-CoA <-> Acetyl-CoA + Succinate  (default)
   Genes: I6I11_06610

32. Acetyl-CoA C-acetyltransferase (ACACT1r), EC 2.3.1.9
   2 Acetyl-CoA <-> Acetoacetyl-CoA + Coenzyme A  (default)
   Genes: I6I11_08690 or I6I11_12565 or I6I11_00340

33. 3-hydroxyacyl-CoA dehydrogenase (acetoacetyl-CoA) (HACD1), EC 1.1.1.35
   Acetoacetyl-CoA + H+ + Nicotinamide adenine dinucleotide - reduced <-> (S)-3-Hydroxybutanoyl-CoA + Nicotinamide adenine dinucleotide  (default)
   Genes: I6I11_08700 or I6I11_00375

34. 3-hydroxyacyl-CoA dehydratase (3-hydroxybutanoyl-CoA) (ECOAH1), EC 4.2.1.150, 4.2.1.17, 4.2.1.55
   (S)-3-Hydroxybutanoyl-CoA <-> Crotonoyl-CoA + H2O  (default)
   Genes: I6I11_08685 or I6I11_08695 or I6I11_00350

35. 3-hydroxyacyl-CoA dehydrogenase (acetoacetyl-CoA) (HACD1i), EC 1.1.1.35
   (S)-3-Hydroxybutanoyl-CoA + Nicotinamide adenine dinucleotide -> Acetoacetyl-CoA + H+ + Nicotinamide adenine dinucleotide - reduced  (default)
   Genes: I6I11_08700 or I6I11_00375

36. Acetyl-CoA carboxylase (ACCOAC), EC 6.4.1.2
   Acetyl-CoA + ATP + Bicarbonate -> ADP + H+ + Malonyl CoA + Phosphate  (default)
   Genes: I6I11_12325 or I6I11_12590

37. Citrate synthase (CS), EC 2.3.3.1, 2.3.3.16, 2.3.3.3
   Acetyl-CoA + H2O + Oxaloacetate -> Citrate + Coenzyme A + H+  (default)
   Genes: I6I11_13415

38. Aconitate hydratase (ACONT), EC 4.2.1.3
   Citrate <-> Isocitrate  (default)
   Genes: I6I11_02345

39. Succinyl-CoA synthetase (ADP-forming) (SUCOAS), EC 6.2.1.5
   ATP + Coenzyme A + Succinate <-> ADP + Phosphate + Succinyl-CoA  (default)
   Genes: I6I11_06610 or (I6I11_09225 and I6I11_09230)

40. Succinyl-coA reductase (NADPH) (SSCOARy), EC 1.2.1.76
   H+ + Nicotinamide adenine dinucleotide phosphate - reduced + Succinyl-CoA <-> Coenzyme A + Nicotinamide adenine dinucleotide phosphate + Succinic semialdehyde  (default)
   Genes: I6I11_08940

41. L-serine deaminase (SERD_L), EC 4.3.1.15, 4.3.1.17, 4.3.1.19
   L-Serine -> Ammonium + Pyruvate  (default)
   Genes: I6I11_03135 or I6I11_03680

42. Pyruvate carboxylase (PC), EC 6.4.1.1
   ATP + Bicarbonate + Pyruvate -> ADP + H+ + Oxaloacetate + Phosphate  (default)
   Genes: I6I11_12315

43. Pyruvate dehydrogenase (PDH), EC 1.2.1.51, 1.2.4.1, 1.8.1.4, 2.3.1.12
   Coenzyme A + Nicotinamide adenine dinucleotide + Pyruvate -> Acetyl-CoA + CO2 + Nicotinamide adenine dinucleotide - reduced  (default)
   Genes: (I6I11_04870 and I6I11_05115) or (I6I11_10550 and I6I11_04870 and I6I11_05115)

44. Gluconokinase (GNKr), EC 2.7.1.12
   ATP + D-Gluconate <-> 6-Phospho-D-gluconate + ADP + H+  (default)

45. Phosphogluconate dehydrogenase (GND), EC 1.1.1.351, 1.1.1.44
   6-Phospho-D-gluconate + Nicotinamide adenine dinucleotide phosphate -> CO2 + Nicotinamide adenine dinucleotide phosphate - reduced + D-Ribulose 5-phosphate  (default)
   Genes: I6I11_02610

46. Ribulose 5-phosphate 3-epimerase (RPE), EC 5.1.3.1
   D-Ribulose 5-phosphate <-> D-Xylulose 5-phosphate  (default)
   Genes: I6I11_02140

47. Hydroxypyruvate reductase (NADH) (HPYRRx), EC 1.1.1.26, 1.1.1.29, 1.1.1.81
   H+ + Hydroxypyruvate + Nicotinamide adenine dinucleotide - reduced -> (R)-Glycerate + Nicotinamide adenine dinucleotide  (default)
   Genes: I6I11_05730

48. Glycerate kinase (GLYCK), EC 2.7.1.31
   ATP + (R)-Glycerate -> 3-Phospho-D-glycerate + ADP + H+  (default)
   Genes: I6I11_03425 or I6I11_04390

49. Phosphoglycerate dehydrogenase (PGCD), EC 1.1.1.95
   3-Phospho-D-glycerate + Nicotinamide adenine dinucleotide -> 3-Phosphohydroxypyruvate + H+ + Nicotinamide adenine dinucleotide - reduced  (default)
   Genes: I6I11_01845

50. Phosphoglycerate mutase (PGM), EC 5.4.2.1, 5.4.2.11, 5.4.2.12
   D-Glycerate 2-phosphate <-> 3-Phospho-D-glycerate  (default)
   Genes: I6I11_08195 or I6I11_10870 or I6I11_11015 or I6I11_05690

51. Glycerate kinase (GLYCK2), EC 2.7.1.165, 2.7.1.31
   ATP + (R)-Glycerate -> D-Glycerate 2-phosphate + ADP + H+  (default)
   Genes: I6I11_03425 or I6I11_04390

52. Enolase (ENO), EC 4.2.1.11
   D-Glycerate 2-phosphate <-> H2O + Phosphoenolpyruvate  (default)
   Genes: I6I11_00575

53. Phosphoenolpyruvate carboxylase (PPC), EC 4.1.1.31
   CO2 + H2O + Phosphoenolpyruvate -> H+ + Oxaloacetate + Phosphate  (default)
   Genes: I6I11_12110

54. Pyruvate kinase (PYK), EC 2.7.1.40
   ADP + H+ + Phosphoenolpyruvate -> ATP + Pyruvate  (default)
   Genes: I6I11_04415

55. Propanoyl-CoA:NADP+ 2-oxidoreductase (PCNO), EC 1.3.1.-, 1.3.1.84
   Nicotinamide adenine dinucleotide phosphate + Propanoyl-CoA <-> H+ + Nicotinamide adenine dinucleotide phosphate - reduced + Propenoyl-CoA  (default)
   Genes: I6I11_08625

56. 6-phosphogluconolactonase (PGL), EC 3.1.1.31
   6-phospho-D-glucono-1,5-lactone + H2O -> 6-Phospho-D-gluconate + H+  (default)
   Genes: I6I11_02210

57. Phosphoglycolate phosphatase (PGLYCP), EC 3.1.3.18
   2-Phosphoglycolate + H2O -> Glycolate + Phosphate  (default)
   Genes: I6I11_05100

58. Glycolate oxidase (GLYCTO1), EC 1.1.3.15
   Glycolate + O2 -> Glyoxylate + Hydrogen peroxide  (default)
   Genes: I6I11_01145

59. Propionyl-CoA carboxylase (PPCOAC), EC 6.4.1.3
   ATP + Bicarbonate + Propanoyl-CoA -> ADP + H+ + (S)-Methylmalonyl-CoA + Phosphate  (default)
   Genes: I6I11_12325 and I6I11_12370

Genes: I6I11_08690, I6I11_12565, I6I11_00340, I6I11_12325, I6I11_12590, I6I11_07215, I6I11_07240, I6I11_02345, I6I11_07460, I6I11_00975, I6I11_10510, I6I11_01660, I6I11_12780, I6I11_10200, I6I11_13415, I6I11_06535, I6I11_05180, I6I11_08685, I6I11_08695, I6I11_00350, I6I11_00575, I6I11_07270, I6I11_11595, I6I11_00880, I6I11_00875, I6I11_02460, I6I11_00735, I6I11_00435, I6I11_02190, I6I11_00665, I6I11_04385, I6I11_03425, I6I11_04390, I6I11_04880, I6I11_04885, I6I11_04890, I6I11_01145, I6I11_02610, I6I11_08700, I6I11_00375, I6I11_05730, I6I11_12135, I6I11_12160, I6I11_05540, I6I11_05865, I6I11_12050, I6I11_09290, I6I11_12315, I6I11_08625, I6I11_04870, I6I11_05115, I6I11_10550, I6I11_01845, I6I11_02195, I6I11_02210, I6I11_05100, I6I11_08195, I6I11_10870, I6I11_11015, I6I11_05690, I6I11_12110, I6I11_12370, I6I11_13410, I6I11_02330, I6I11_09370, I6I11_10915, I6I11_06370, I6I11_07220, I6I11_04415, I6I11_02140, I6I11_06540, I6I11_03135, I6I11_03680, I6I11_08940, I6I11_06610, I6I11_09225, I6I11_09230, I6I11_02225, I6I11_02230, I6I11_02200